Reaction: pikromycin + 2 a reduced ferredoxin [iron-sulfur] cluster + 2 H(+) + O2 = novapikromycin + 2 an oxidized ferredoxin [iron-sulfur] cluster + H2O
Mass and charge balanced.

The same reaction in each source database:
- MetaCyc: pikromycin + dioxygen + 2 a reduced ferredoxin [iron-sulfur] cluster + 2 H+ => novapikromycin + 2 an oxidized ferredoxin [iron-sulfur] cluster + H2O

Names: pikromycin synthase
EC numbers: 1.14.15.33 (pikromycin synthase)
Source identifiers: MetaCyc RXN-15106
MetaNetX MNXR119144
